Cfap58 (MGI:MGI:2685815)
GO-CAM causal activity model. Organism: Mus musculus.

Annotated activities:
- Cfap58 acts causally upstream of or within flagellated sperm motility (occurs in sperm) [mutant phenotype: PMID 32791035]
- Cfap58 acts causally upstream of or within sperm axoneme assembly (occurs in sperm) [mutant phenotype: PMID 32791035]
Other statements:
- Cfap58 (located in sperm midpiece (part of sperm)) [direct assay: PMID 32791035]